Overview of the TGFB/Smad signaling pathway
Transforming growth factor-βs and mammary gland involution; functional roles and implications for cancer progression. Kathleen C. Flanders, et al. J Mammary Gland Biol Neoplasia. ;14(2):131-144. PMC2797127, Figure 1

Overview of the TGF-β/Smad signaling pathway. Latent TGF-β, bound to the ECM, undergoes an activation step (see text), releasing the TGF-β ligand which binds to the constitutively active Type II receptor at the cell surface. The Type I receptor is recruited into the complex where it is phosphorylated. The activated Type I receptor phosphorylates R-Smads (Smads 2 and 3) at the C-terminal serine residues and the R-Smads complex with the common mediator Smad4. This complex translocates to the nucleus where it regulates transcription of target genes and binds to a variety of transcription factors (TF).

Candidate Homo sapiens genes, from OCR of the figure and alias matching: TGFB3, TF, TGFB2, TGFB1
